MIRLET7A2 (microRNA let-7a-2)
Signalling relations curated in SPIKE. Organism: Homo sapiens.

Member of: let-7a (family); let-7 (family)